Possible Homo sapiens genes, matched automatically to the figure's text: SP1, SREBF1, NCOA3, IGFBP5, IGF1, IRS1, PTEN, SMAD2, SMAD3, PDK1, AKT1, CYP7A1, CPT1A, ABCA1

Caption: microRNAs regulate pathways by targeting multiple genes. (A) miR-33a regulates seven genes involved in the “Regulation of lipid metabolism by PPARalpha” R-HSA-40020 pathway; (B) miR105 targets four genes in “Factors and Pathways Affecting Insulin Like Growth Factor IGF1 Akt Signaling” pathway
Paper: Integrated Analysis of microRNA Targets Reveals New Insights into Transcriptional–Post-Transcriptional Regulatory Cross-Talk. Simona Panni, et al. Biology (Basel). 2025 Jan;14(1). PMC11762646, F6
Pathway figure: microRNAs regulate pathways by targeting multiple genes
